ModelSEED biochemistry: compounds

N-tetracosenoyl-heptadecasphing-4-enine (cpd40392): formula C18H34NO3R, charge 0; SMILES *C(=O)N[C@@H](CO)[C@H](O)/C=C/CCCCCCCCCCCC; synonyms Cer(d17:1/24:1); N-C24:1-C17-sphingosine; N-tetracosenoyl-C17-sphing-4-enine; N-tetracosenoylheptadecasphingosine; ChEBI 74185; reaction: C26-CoA + heptadecasphing-4-enine <=> CoA + H+ + N-tetracosenoyl-heptadecasphing-4-enine (rxn50542)
2-hydroxytetracosenoyl-CoA (cpd40393): formula C23H33N7O18P3RS, charge -4; SMILES *C(=O)C(O)SCCNC(=O)CCNC(=O)[C@H](O)C(C)(C)COP(=O)([O-])OP(=O)([O-])OC[C@H]1O[C@@H](n2cnc3c(N)ncnc32)[C@H](O)[C@@H]1OP(=O)([O-])[O-]; synonyms 2-OH-C24:1-CoA(4-); 2-OH-tetracosenoyl-CoA(4-); 2-hydroxytetracosenoyl-coenzyme A(4-); ChEBI 74215; reaction: Sphinganine + 2-hydroxytetracosenoyl-CoA <=> CoA + H+ + Dihydroceramide (rxn50544)
1-octadecanoyl-2-(5Z,8Z,11Z,14Z,17Z-eicosapentaenoyl)-sn-glycero-3-phospho-(1D-myo-inositol) (cpd40398): formula C47H80O13P, charge -1; SMILES CC/C=C\C/C=C\C/C=C\C/C=C\C/C=C\CCCC(=O)O[C@H](COC(=O)CCCCCCCCCCCCCCCCC)COP(=O)([O-])O[C@@H]1[C@H](O)[C@H](O)[C@@H](O)[C@H](O)[C@H]1O; InChIKey SUYDNPBYMBTSMM-LLZKZNPQSA-M; synonyms 1-octadecanoyl-2-(5Z,8Z,11Z,14Z,17Z-eicosapentaenoyl)-sn-glycero-3-phospho-D-myo-inositol; 1-stearoyl-2-(5Z,8Z,11Z,14Z,17Z-eicosapentaenoyl)-sn-glycero-3-phospho-D-myo-inositol(1-); PI(18:0/20:4(5Z,8Z,11Z,14Z,17Z)); ChEBI 74245; reaction: (5Z,8Z,11Z,14Z,17Z)-Icosapentaenoyl-CoA + 1-18:0-2-lysophosphatidylinositol <=> CoA + 1-octadecanoyl-2-(5Z,8Z,11Z,14Z,17Z-eicosapentaenoyl)-sn-glycero-3-phospho-(1D-myo-inositol) (rxn50551)
FMN-L-threonine residue (cpd40403): formula C21H26N5O10PR2, charge 0; SMILES *[NH2+][C@H](C(*)=O)[C@@H](C)OP(=O)([O-])OC[C@@H](O)[C@@H](O)[C@@H](O)Cn1c2nc(=O)[nH]c(=O)c-2nc2cc(C)c(C)cc21; ChEBI 74257
GMP residue (cpd40409): formula C10H11N5O7PR2, charge -1; SMILES *O[C@H]1[C@@H](O)[C@H](n2cnc3c(=O)[nH]c(N)nc32)O[C@@H]1COP(*)(=O)[O-]; synonyms 5'-guanylate residue; GMP residue(1-); GMP(1-) residue; guanylate residue; ChEBI 74269
7-[(3S)-(3-amino-3-methoxycarbonyl)propyl]wyosine residue (cpd40410): formula C19H25N6O9PR2, charge 0; SMILES *O[C@H]1[C@@H](O)[C@H](n2cnc3c(=O)n4c(CC[C@H]([NH3+])C(=O)OC)c(C)nc4n(C)c32)O[C@@H]1COP(*)(=O)[O-]; ChEBI 74275
3-oxo-(13Z,16Z,19Z)-docosatrienoyl-CoA (cpd40437): formula C43H66N7O18P3S, charge -4; SMILES CC/C=C\C/C=C\C/C=C\CCCCCCCCCC(=O)CC(=O)SCCNC(=O)CCNC(=O)[C@H](O)C(C)(C)COP(=O)([O-])OP(=O)([O-])OC[C@H]1O[C@@H](n2cnc3c(N)ncnc32)[C@H](O)[C@@H]1OP(=O)([O-])[O-]; InChIKey UERYNYFAFQPKQI-TYDLXKLOSA-J; synonyms (13Z,16Z,19Z)-3-ketodocosatrienoyl-CoA(4-); (13Z,16Z,19Z)-3-ketodocosatrienoyl-coenzyme A(4-); (13Z,16Z,19Z)-3-oxodocosatrienoyl-coenzyme A(4-); 3'-phosphonatoadenosine 5'-{3-[(3R)-3-hydroxy-2,2-dimethyl-4-({3-[(2-{[(13Z,16Z,19Z)-docosa-13,16,19-trienoyl]sulfanyl}ethyl)amino]-3-oxopropyl}amino)-4-oxobutyl] diphosphate}; 3-keto-(13Z,16Z,19Z)-docosatrienoyl-CoA(4-); 3-oxo-(13Z,16Z,19Z)-docosatrienoyl-CoA(4-); 3-oxo-C22:3(omega-3)-CoA(4-); 3-oxo-all-cis-(omega-3)-docosatrienoyl-CoA(4-); ChEBI 74329; reaction: H+ + Malonyl-CoA + (11Z,14Z,17Z)-Icosatrienoyl-CoA <=> CoA + CO2 + 3-oxo-(13Z,16Z,19Z)-docosatrienoyl-CoA (rxn50588)
3-oxo-(10Z,13Z,16Z,19Z)-docosatetraenoyl-CoA (cpd40438): formula C43H64N7O18P3S, charge -4; SMILES CC/C=C\C/C=C\C/C=C\C/C=C\CCCCCCC(=O)CC(=O)SCCNC(=O)CCNC(=O)[C@H](O)C(C)(C)COP(=O)([O-])OP(=O)([O-])OC[C@H]1O[C@@H](n2cnc3c(N)ncnc32)[C@H](O)[C@@H]1OP(=O)([O-])[O-]; InChIKey MUBUSEARPWRSQN-BUSXXEPMSA-J; synonyms (10Z,13Z,16Z,19Z)-3-ketodocosatetraenoyl-CoA(4-); (10Z,13Z,16Z,19Z)-3-ketodocosatetraenoyl-coenzyme A(4-); (10Z,13Z,16Z,19Z)-3-oxodocosatetraenoyl-coenzyme A(4-); 3'-phosphonatoadenosine 5'-{3-[(3R)-3-hydroxy-2,2-dimethyl-4-({3-[(2-{[(10Z,13Z,16Z,19Z)-docosa-10,13,16,19-tetraenoyl]sulfanyl}ethyl)amino]-3-oxopropyl}amino)-4-oxobutyl] diphosphate}; 3-keto-(10Z,13Z,16Z,19Z)-docosatetraenoyl-CoA(4-); 3-oxo-(10Z,13Z,16Z,19Z)-docosatetraenoyl-CoA(4-); 3-oxo-C22:4(omega-3)-CoA(4-); 3-oxo-all-cis-(omega-3)-docosatetraenoyl-CoA(4-); ChEBI 74334; reaction: H+ + Malonyl-CoA + (8Z,11Z,14Z,17Z)-Icosatetraenoyl-CoA <=> CoA + CO2 + 3-oxo-(10Z,13Z,16Z,19Z)-docosatetraenoyl-CoA (rxn50589)
a 1-acyl-2-(5Z,8Z,11Z,14Z,17Z-eicosapentaenoyl)-sn-glycero-3-phospho-(1D-myo-inositol) (cpd40439): formula C30H45O13PR, charge -1; SMILES *C(=O)OC[C@H](COP(=O)([O-])O[C@@H]1[C@H](O)[C@H](O)[C@@H](O)[C@H](O)[C@H]1O)OC(=O)CCC/C=C\C/C=C\C/C=C\C/C=C\C/C=C\CC; synonyms 1-acyl-2-(5Z,8Z,11Z,14Z,17Z)-icosapentaenoyl-sn-glycero-3-phospho-D-myo-inositol(1-); ChEBI 74335; reaction: 1-Acylglycerophosphoinositol + (5Z,8Z,11Z,14Z,17Z)-Icosapentaenoyl-CoA <=> CoA + a 1-acyl-2-(5Z,8Z,11Z,14Z,17Z-eicosapentaenoyl)-sn-glycero-3-phospho-(1D-myo-inositol) (rxn50590)
AMP residue (cpd40441): formula C10H11N5O6PR2, charge -1; SMILES *O[C@H]1[C@@H](O)[C@H](n2cnc3c(N)ncnc32)O[C@@H]1COP(*)(=O)[O-]; synonyms AMP(1-) residue; ChEBI 74411
N(6)-(3-methylbut-2-en-1-yl)-adenosine 5'-phosphate residue (cpd40442): formula C15H19N5O6PR2, charge -1; SMILES *O[C@H]1[C@@H](O)[C@H](n2cnc3c(NCC=C(C)C)ncnc32)O[C@@H]1COP(*)(=O)[O-]; ChEBI 74415
N(6)-(3-methylbut-2-en-1-yl)-2-thioadenosine 5'-phosphate residue (cpd40443): formula C15H19N5O6PR2S, charge -1; SMILES *O[C@H]1[C@@H](O)[C@H](n2cnc3c(NCC=C(C)C)[nH]c(=S)nc32)O[C@@H]1COP(*)(=O)[O-]; ChEBI 74416
N(6)-(3-methylbut-2-en-1-yl)-2-(methylsulfanyl)adenosine 5'-phosphate residue (cpd40444): formula C16H21N5O6PR2S, charge -1; SMILES *O[C@H]1[C@@H](O)[C@H](n2cnc3c(NCC=C(C)C)nc(SC)nc32)O[C@@H]1COP(*)(=O)[O-]; ChEBI 74417
N(6)-L-threonylcarbamoyladenosine 5'-phosphate residue (cpd40445): formula C15H17N6O10PR2, charge -2; SMILES *O[C@H]1[C@@H](O)[C@H](n2cnc3c(NC(=O)N[C@H](C(=O)[O-])[C@@H](C)O)ncnc32)O[C@@H]1COP(*)(=O)[O-]; ChEBI 74418
2-thio-N(6)-L-threonylcarbamoyladenine residue (cpd40446): formula C15H17N6O10PR2S, charge -2; SMILES *O[C@H]1[C@@H](O)[C@H](n2cnc3c(NC(=O)N[C@H](C(=O)[O-])[C@@H](C)O)[nH]c(=S)nc32)O[C@@H]1COP(*)(=O)[O-]; ChEBI 74419
2-methylthio-N(6)-L-threonylcarbamoyladenine residue (cpd40447): formula C16H19N6O10PR2S, charge -2; SMILES *O[C@H]1[C@@H](O)[C@H](n2cnc3c(NC(=O)N[C@H](C(=O)[O-])[C@@H](C)O)nc(SC)nc32)O[C@@H]1COP(*)(=O)[O-]; ChEBI 74420
(10Z,13Z,16Z,19Z)-docosatetraenoyl-CoA (cpd40448): formula C43H66N7O17P3S, charge -4; SMILES CC/C=C\C/C=C\C/C=C\C/C=C\CCCCCCCCC(=O)SCCNC(=O)CCNC(=O)[C@H](O)C(C)(C)COP(=O)([O-])OP(=O)([O-])OC[C@H]1O[C@@H](n2cnc3c(N)ncnc32)[C@H](O)[C@@H]1OP(=O)([O-])[O-]; InChIKey BEEQBBPNTYBGDP-BUSXXEPMSA-J; synonyms (10Z,13Z,16Z,19Z)-docosatetraenoyl-coenzyme A(4-); 3'-phosphonatoadenosine 5'-{3-[(3R)-4-({3-[(2-{[(10Z,13Z,16Z,19Z)-docosa-10,13,16,19-tetraenoyl]sulfanyl}ethyl)amino]-3-hydroxy-3-oxopropyl}amino)-2,2-dimethyl-4-oxobutyl] diphosphate}; C22:4(omega-3)-CoA(4-); all-cis-(omega-3)-docosatetraenoyl-CoA(4-); ChEBI 74424; reaction: H+ + Malonyl-CoA + (10Z,13Z,16Z,19Z)-docosatetraenoyl-CoA <=> CoA + CO2 + 3-oxo-(12Z,15Z,18Z,21Z)-tetracosatetraenoyl-CoA (rxn50606)
3-oxo-(10Z,13Z,16Z)-docosatrienoyl-CoA (cpd40449): formula C43H66N7O18P3S, charge -4; SMILES CCCCC/C=C\C/C=C\C/C=C\CCCCCCC(=O)CC(=O)SCCNC(=O)CCNC(=O)[C@H](O)C(C)(C)COP(=O)([O-])OP(=O)([O-])OC[C@H]1O[C@@H](n2cnc3c(N)ncnc32)[C@H](O)[C@@H]1OP(=O)([O-])[O-]; InChIKey GPKHWNMCLWDFOL-VCMLSESPSA-J; synonyms (10Z,13Z,16Z)-3-ketodocosatrienoyl-CoA(4-); (10Z,13Z,16Z)-3-ketodocosatrienoyl-coenzyme A(4-); (10Z,13Z,16Z)-3-oxodocosatrienoyl-coenzyme A(4-); 3'-phosphonatoadenosine 5'-{3-[(3R)-3-hydroxy-2,2-dimethyl-4-oxo-4-({3-[(2-{[(10Z,13Z,16Z)-tetracosa-10,13,16-trienoyl]sulfanyl}ethyl)amino]-3-oxopropyl}amino)butyl] diphosphate}; 3-keto-(10Z,13Z,16Z)-docosatrienoyl-CoA(4-); 3-oxo-(10Z,13Z,16Z)-docosatrienoyl-CoA(4-); 3-oxo-C22:3(omega-6)-CoA(4-); ChEBI 74426; reaction: H+ + Malonyl-CoA + 8,11,14-Icosatrienoyl-CoA <=> CoA + CO2 + 3-oxo-(10Z,13Z,16Z)-docosatrienoyl-CoA (rxn50605)
3-oxo-(12Z,15Z,18Z,21Z)-tetracosatetraenoyl-CoA (cpd40450): formula C45H68N7O18P3S, charge -4; SMILES CC/C=C\C/C=C\C/C=C\C/C=C\CCCCCCCCC(=O)CC(=O)SCCNC(=O)CCNC(=O)[C@H](O)C(C)(C)COP(=O)([O-])OP(=O)([O-])OC[C@H]1O[C@@H](n2cnc3c(N)ncnc32)[C@H](O)[C@@H]1OP(=O)([O-])[O-]; InChIKey HPMVBGKWFWCZAY-LEAJHPDKSA-J; synonyms (12Z,15Z,18Z,21Z)-3-ketotetracosatetraenoyl-CoA(4-); (12Z,15Z,18Z,21Z)-3-ketotetracosatetraenoyl-coenzyme A(4-); (12Z,15Z,18Z,21Z)-3-oxotetracosatetraenoyl-coenzyme A(4-); 3'-phosphonatoadenosine 5'-{3-[(3R)-3-hydroxy-2,2-dimethyl-4-oxo-4-({3-[(2-{[(12Z,15Z,18Z,21Z)-3-oxotetracosa-12,15,18,21-tetraenoyl]sulfanyl}ethyl)amino]-3-oxopropyl}amino)butyl] diphosphate}; 3-keto-(12Z,15Z,18Z,21Z)-tetracosatetraenoyl-CoA(4-); 3-oxo-(12Z,15Z,18Z,21Z)-tetracosatetraenoyl-CoA(4-); 3-oxo-C24:4(omega-3)-CoA(4-); 3-oxo-all-cis-(omega-3)-tetracosatetraenoyl-CoA(4-); ChEBI 74427; reaction: H+ + Malonyl-CoA + (10Z,13Z,16Z,19Z)-docosatetraenoyl-CoA <=> CoA + CO2 + 3-oxo-(12Z,15Z,18Z,21Z)-tetracosatetraenoyl-CoA (rxn50606)
5,6-dihydrouridine 5'-phosphate residue (cpd40452): formula C9H12N2O8PR2, charge -1; SMILES *O[C@H]1[C@@H](O)[C@H](N2CCC(=O)NC2=O)O[C@@H]1COP(*)(=O)[O-]; ChEBI 74443
2'-O-methylguanosine 5'-phosphate residue (cpd40453): formula C11H13N5O7PR2, charge -1; SMILES *O[C@H]1[C@@H](OC)[C@H](n2cnc3c(=O)[nH]c(N)nc32)O[C@@H]1COP(*)(=O)[O-]; ChEBI 74445
5-methyluridine 5'-phosphate residue (cpd40454): formula C10H12N2O8PR2, charge -1; SMILES *O[C@H]1[C@@H](O)[C@H](n2cc(C)c(=O)[nH]c2=O)O[C@@H]1COP(*)(=O)[O-]; synonyms TMP(1-) residue; ribothymidine 5'-monophosphate(1-) residue; ChEBI 74447
N(6)-methyladenosine 5'-phosphate residue (cpd40455): formula C11H13N5O6PR2, charge -1; SMILES *O[C@H]1[C@@H](O)[C@H](n2cnc3c(NC)ncnc32)O[C@@H]1COP(*)(=O)[O-]; ChEBI 74449
5-aminomethyl-2-thiouridine 5'-phosphate residue (cpd40457): formula C10H14N3O7PR2S, charge 0; SMILES *O[C@H]1[C@@H](O)[C@H](n2cc(C[NH3+])c(=O)[nH]c2=S)O[C@@H]1COP(*)(=O)[O-]; ChEBI 74454
5-methylaminomethyl-2-thiouridine 5'-phosphate residue (cpd40458): formula C11H16N3O7PR2S, charge 0; SMILES *O[C@H]1[C@@H](O)[C@H](n2cc(C[NH2+]C)c(=O)[nH]c2=S)O[C@@H]1COP(*)(=O)[O-]; ChEBI 74455
hexadecanoyl-glycero-3-phospho-(1D-myo-inositol) (cpd40459): formula C9H16O11PR2, charge -1; SMILES *OC[C@H](COP(=O)([O-])O[C@@H]1[C@H](O)[C@H](O)[C@@H](O)[C@H](O)[C@H]1O)O*; synonyms LPI 16:0; LPI(16:0); Lyso-PI(16:0); lysophosphatidylinositol(16:0); ChEBI 74463; reaction: H2O + 1,2-dihexadecanoyl-sn-glycero-3-phospho-(1D-myo-inositol) <=> H+ + Palmitate + hexadecanoyl-glycero-3-phospho-(1D-myo-inositol) (rxn51832)
2'-O-methyladenosine 5'-phosphate residue (cpd40460): formula C11H13N5O6PR2, charge -1; SMILES *O[C@H]1[C@@H](OC)[C@H](n2cnc3c(N)ncnc32)O[C@@H]1COP(*)(=O)[O-]; ChEBI 74477
2'-O-methyluridine 5'-phosphate residue (cpd40461): formula C10H12N2O8PR2, charge -1; SMILES *O[C@H]1[C@@H](OC)[C@H](n2ccc(=O)[nH]c2=O)O[C@@H]1COP(*)(=O)[O-]; ChEBI 74478
N(7)-methylguanosine 5'-phosphate residue (cpd40462): formula C11H14N5O7PR2, charge 0; SMILES *O[C@H]1[C@@H](O)[C@H](n2c[n+](C)c3c(=O)[nH]c(N)nc32)O[C@@H]1COP(*)(=O)[O-]; ChEBI 74480
N(2)-methylguanosine 5'-monophosphate residue (cpd40463): formula C11H13N5O7PR2, charge -1; SMILES *O[C@H]1[C@@H](O)[C@H](n2cnc3c(=O)[nH]c(NC)nc32)O[C@@H]1COP(*)(=O)[O-]; ChEBI 74481
5-methylcytidine 5'-phosphate residue (cpd40464): formula C10H13N3O7PR2, charge -1; SMILES *O[C@H]1[C@@H](O)[C@H](n2cc(C)c(N)nc2=O)O[C@@H]1COP(*)(=O)[O-]; ChEBI 74483
N(3)-methylpseudouridine 5'-phosphate residue (cpd40465): formula C10H12N2O8PR2, charge -1; SMILES *O[C@H]1[C@@H](O)[C@H](c2c[nH]c(=O)n(C)c2=O)O[C@@H]1COP(*)(=O)[O-]; ChEBI 74486
N(1)-methyladenosine 5'-phosphate residue (cpd40466): formula C11H14N5O6PR2, charge 0; SMILES *O[C@H]1[C@@H](O)[C@H](n2cnc3c(=[NH2+])n(C)cnc32)O[C@@H]1COP(*)(=O)[O-]; ChEBI 74491
N(6)-dimethyladenosine 5'-phosphate residue (cpd40467): formula C12H15N5O6PR2, charge -1; SMILES *O[C@H]1[C@@H](O)[C@H](n2cnc3c(N(C)C)ncnc32)O[C@@H]1COP(*)(=O)[O-]; ChEBI 74493
2'-O-methylcytidine 5'-phosphate residue (cpd40468): formula C10H13N3O7PR2, charge -1; SMILES *O[C@H]1[C@@H](OC)[C@H](n2ccc(N)nc2=O)O[C@@H]1COP(*)(=O)[O-]; ChEBI 74495